Ctla4: innate immunity interactions
Curated in InnateDB. Organism: Mus musculus.

Batf interacts with Ctla4 (physical association; Ctla4 dna). chromatin immunoprecipitation array, T cell, spleen, PMID 22983707
Ctla4 interacts with Irf4 (physical association; Ctla4 dna). chromatin immunoprecipitation array, T cell, spleen, PMID 22983707
Ctla4 interacts with Irf8 (physical association; Ctla4 dna). electrophoretic mobility supershift assay, epithelial cell, embryonic kidney cell line, PMID 22983707
Ctla4 interacts with Junb (physical association; Ctla4 dna). electrophoretic mobility supershift assay, epithelial cell, embryonic kidney cell line, PMID 22983707